# CCDC65
Organism: Homo sapiens
Identifier: Q8IXS2
Protein name: Dynein regulatory complex subunit 2

Regulation collected from pathway and interaction resources:
ATF1 (Cyclic AMP-dependent transcription factor ATF-1) activates CCDC65 [SPIKE; PMID 12527906]

Intercellular roles and location: intracellular